4,4'-dihydroxystilbene
Homo sapiens, Comparative Toxicogenomics Database, MeSH C010118

4,4'-dihydroxystilbene results in increased expression of mRNA:
- CCNA2, CTSD, FOS, PGR, TFF1 (PMID 19496085)

4,4'-dihydroxystilbene results in decreased expression of mRNA:
- ECE1, EDN1 (PMID 21554123)

4,4'-dihydroxystilbene results in decreased activity of protein:
- ECE1 (PMID 21554123)

4,4'-dihydroxystilbene results in decreased secretion of protein:
- EDN1 (PMID 21554123)

4,4'-dihydroxystilbene binds to protein:
- SHBG (PMID 25349334)

Interactions in context:
- 4,4'-dihydroxystilbene analog binds to and results in increased activity of ESR1 protein (PMID 19496085)
- Fulvestrant inhibits the reaction [4,4'-dihydroxystilbene analog binds to and results in increased activity of ESR1 protein] (PMID 19496085)
